Vitamin B12 import system permease protein BtuC (btuC, b1711, UniProt P06609)

Organism: Escherichia coli K-12 MG1655
Location: Cell inner membrane; Multi-pass membrane protein
General function: Involved in cobalamin transport
Specific function: Part of the ABC transporter complex BtuCDF involved in vitamin B12 import. Involved in the translocation of the substrate across the membrane

Metabolites
Adenosine triphosphate; Adenosylcobalamin; ADP; Cob(I)alamin; Cobinamide; Cyanocobalamin; Hydrogen ion; Phosphate; Water

Gene Ontology
Component: cell part; membrane
Function: transporter activity
Process: establishment of localization; transport

References
PMID 9097039, PMID 9278503, PMID 11790740, PMID 15919996, PMID 3528129, PMID 16738553, PMID 12004122, PMID 2671656